Organism: Homo sapiens
EC: 1.11.1.20
Specific function: Catalyzes the reduction of prostaglandin-ethanolamide H(2) (prostamide H(2)) to prostamide F(2alpha) with NADPH as proton donor. Also able to reduce prostaglandin H(2) to prostaglandin F(2alpha) (By similarity).
Domains: AhpC-TSA_2 (PF13911)

## Pathways
Arachidonic acid metabolism (map00590)

## Gene Ontology
Biological process: prostaglandin biosynthetic process
Cellular component: cytoplasm; myelin sheath; extracellular vesicular exosome; endoplasmic reticulum; cytosol
Molecular function: prostaglandin-F synthase activity; antioxidant activity; oxidoreductase activity, acting on the CH-OH group of donors, NAD or NADP as acceptor

## References
PMID 14702039, PMID 15489334, PMID 16710414, PMID 23186163

Protein: Prostamide/prostaglandin F synthase (gene PRXL2B, UniProt Q8TBF2, HMDBP14112); also called Prostamide/PG F synthase, Prostamide/PGF synthase, Peroxiredoxin-like 2B, Protein FAM213B